Pyridoxal 5'-phosphate biosynthesis in Thermotoga petrophila (strain ATCC BAA-488 / DSM 13995 / JCM 10881 / RKU-1)

Class: Cofactor biosynthesis

Member: Pyridoxal 5'-phosphate synthase subunit PdxS, gene pdxS (Tpet_0447), UniProt A5IJU8, EC 4.3.3.6
  aldehydo-D-ribose 5-phosphate + D-glyceraldehyde 3-phosphate + L-glutamine = pyridoxal 5'-phosphate + L-glutamate + phosphate + 3 H2O + H(+) [RHEA:31507]
  Evidence for the pathway: by sequence model
Member: Pyridoxal 5'-phosphate synthase subunit PdxT, gene pdxT (Tpet_0448), UniProt A5IJU9, EC 4.3.3.6, 3.5.1.2
  aldehydo-D-ribose 5-phosphate + D-glyceraldehyde 3-phosphate + L-glutamine = pyridoxal 5'-phosphate + L-glutamate + phosphate + 3 H2O + H(+) [RHEA:31507]
  L-glutamine + H2O = L-glutamate + NH4(+) [RHEA:15889]
  Function: Catalyzes the hydrolysis of glutamine to glutamate and ammonia as part of the biosynthesis of pyridoxal 5'-phosphate. The resulting ammonia molecule is channeled to the active site of PdxS.
  Evidence for the pathway: by sequence model
